Regulon: ArgR regulon
Organism: Yersinia pestis KIM
Source: RegPrecise 3
Regulator type: Transcription factor
Regulation mode: repressor
Size: 23 genes in 12 operons
Method: comparative genomics reconstruction; positions are relative to the first gene's start codon
Biological process: Arginine biosynthesis; Arginine degradation
Effector: Arginine
Regulator family: ArgR
Regulator locus tag: y0667
Regulog: ArgR - Enterobacteriales

Regulated operons:
- argA. Sites: TCAGTTTATTAATACATA at -122 (score 3.8); ACTTTATATATATGCAGT at -103 (score 4.2); AAAGAATAAAAATACAAA at -51 (score 4.8); ACCGAATAAAAATTCAAA at -30 (score 4.8). Genes: argA (y3162): N-alpha-acetylglutamate synthase.
- argC-argB-argH. Sites: TATCAATATTCATGCAGT at -219 (score 4.1); TATGAATAAAAATACAGT at -198 (score 4.9); TATGTTTTTATATGCATA at -65 (score 4.5). Genes: argC (y0310): N-acetyl-gamma-glutamyl-phosphate reductase; argB (y0311): acetylglutamate kinase; argH (y0312): hypothetical protein.
- argF. Sites: ATTGAATATTTATACCTA at -111 (score 4.5); ATTGAATTTAAATTCATA at -90 (score 5.4). Genes: argF (y0740): ornithine carbamoyltransferase.
- argR. Sites: GTTGAATAAAAATTCATT at -66 (score 5); AATTCATTTATATGCATA at -56 (score 4.5). Genes: argR (y0667): arginine repressor.
- gltB-gltD. Sites: ATTCATCATAAATGCAAA at -590 (score 3.7); AATGCAAATAAAACCACT at -580 (score 3.8). Genes: gltB (y0128): glutamate synthase, large subunit; gltD (y0129): glutamate synthase, small subunit.
- argG. Site: AATCCATAAATATGCAAA at -104 (score 4.6). Genes: argG (y2595): argininosuccinate synthase.
- argE. Sites: TATGCATATAAAAACATA at -197 (score 4.5); ACTGTATTTTTATTCATA at -64 (score 4.9); ACTGCATGAATATTGATA at -43 (score 4.1). Genes: argE (y0309): acetylornithine deacetylase.
- carA-carB. Site: TATGAATTAATATGCAGA at -22 (score 5). Genes: carA (y3693): carbamoyl-phosphate synthase small subunit; carB (y3692): carbamoyl-phosphate synthase large subunit.
- argD. Site: GATGATTTTTTATGCATA at -72 (score 4.3). Genes: argD (y3954): acetylornithine/succinyldiaminopimelate aminotransferase.
- artJ. Sites: TTTAAATTTTTAATCACA at -130 (score 4.3); CTTGCATATAAATTCATA at -109 (score 4.8). Genes: artJ (y2844): arginine ABC transporter, substrate-binding protein.
- artP-artI-artQ-artM. Sites: AGCGCAATCAAATACAAA at -136 (score 3.7); ATTGCATAAGTATGCCGT at -62 (score 4.1). Genes: artP (y2829): arginine ABC transporter, ATP-binding protein; artI (y2830): arginine ABC transporter, substrate-binding protein; artQ (y2831): arginine ABC transporter, permease protein; artM (y2832): arginine ABC transporter, permease protein.
- astC-astA-astD-astB-astE. Site: TTTGCATAATTATGCAAT at -219 (score 5.3). Genes: astC (y2349): acetylornithine and succinylornithine aminotransferase; astA (y2348): arginine succinyltransferase; astD (y2347): succinylglutamic semialdehyde dehydrogenase; astB (y2346): succinylarginine dihydrolase; astE (y2345): succinylglutamate desuccinylase.
